Drug group: Temocillin
KEGG drug group DG00531

Class
- Antibacterial
- DG01710  beta-Lactam antibiotic
- DG01713  Penicillin skeleton group
- DG01480  Penicillin
- DG01780  Extended spectrum penicillin

Members
- D06064  Temocillin (USAN)
- D08567  Temocillin disodium salt

Comment
- ATC code: J01CA17
